A lipid-related gene of Rattus norvegicus (LIPID MAPS Proteome Database).

EC Number: 1.14.19.1
Summary: enzyme involved in the synthesis and regulation of unsaturated fatty acids [RGD, Feb 2006]
Catalytic Activity: Stearoyl-CoA + 2 ferrocytochrome b5 + O(2) + 2 H(+) = oleoyl-CoA + 2 ferricytochrome b5 + 2 H(2)O.
Cofactor: Name=Fe cation; Xref=ChEBI:CHEBI:24875;
Function: Terminal component of the liver microsomal stearyl-CoA desaturase system, that utilizes O(2) and electrons from reduced cytochrome b5 to catalyze the insertion of a double bond into a spectrum of fatty acyl-CoA substrates including palmitoyl-CoA and stearoyl-CoA.
Induction: This protein is the only inducible component of this fatty acyl-CoA desaturase system.
Similarity: Belongs to the fatty acid desaturase family
Subcellular Location: Endoplasmic reticulum membrane {ECO:0000305}; Multi-pass membrane protein .
KEGG pathways: AMPK signaling pathway; Biosynthesis of unsaturated fatty acids; Fatty acid metabolism; PPAR signaling pathway
BioCyc pathways: oleate biosynthesis II (animals and fungi)
GO function: iron ion binding (IEA); stearoyl-CoA 9-desaturase activity (IDA)
GO process: brown fat cell differentiation (IEA); cholesterol esterification (IEA); defense response to Gram-positive bacterium (IEA); fatty acid biosynthetic process (TAS); lipid biosynthetic process (IEP); negative regulation of growth of symbiont in host (IEA); white fat cell differentiation (IEA)
GO component: integral component of endoplasmic reticulum membrane (TAS); intracellular membrane-bounded organelle (IDA)
Domains: Fatty acid desaturase, type 1; Fatty acid desaturase, type 1, C-terminal; Fatty acid desaturase, type 1, core

The entry described above is Scd1, stearoyl-Coenzyme A desaturase 1 (Rattus norvegicus).